Inflammation, Extracellular Matrix Remodeling, and Proteostasis in Tumor Microenvironment
Inflammation, Extracellular Matrix Remodeling, and Proteostasis in Tumor Microenvironment. Marina Marozzi, et al. Int J Mol Sci. 2021 Aug;22(15):8102. PMC8346982, F3

(A) CLU mediates clearance of misfolded proteins through the chaperone- and receptor-mediated extracellular protein degradation (CRED) pathway. CLU binds a misfolded protein and then interacts with the HS chains membrane PGs by electrostatic interactions (I); the CLU–client protein-receptor is endocytosed (II) and delivered to the lysosome (III) for intracellular degradation (IV). (B) Intracellular signaling pathways triggered by CLU after surface receptors binding. CLU inhibits the TAK1– NF-κB signaling axis triggered by inflammatory cytokines. CLU facilitates eHSP90 binding to LRP1, enhancing the activation of ERK, AKT, and NF-κB and promoting EMT. Finally, CLU binds LRP2 and promotes cell survival through PI3K/AKT activation.

Possible Homo sapiens genes, matched automatically to the figure's text: CLU, LRP1, ZEB1
